Enterotoxins
Mus musculus, Comparative Toxicogenomics Database, MeSH D004768

Enterotoxins results in increased expression of mRNA:
- Il12a, Il12b, Tnf (PMID 16115702)

Interactions in context:
- 3-((3-trifluoromethyl)phenyl)-5-((3-carboxyphenyl)methylene)-2-thioxo-4-thiazolidinone inhibits the reaction [Enterotoxins results in increased activity of CFTR protein] (PMID 14762788)
